(1-(2-(bis(4-fluorophenyl)methoxy)ethyl)-4-(3-hydroxy-3-phenylpropyl) piperazinyl decanoate)
Rattus norvegicus, Comparative Toxicogenomics Database, MeSH C461261

(1-(2-(bis(4-fluorophenyl)methoxy)ethyl)-4-(3-hydroxy-3-phenylpropyl) piperazinyl decanoate) results in decreased activity of protein:
- Slc6a3 (PMID 12105088)
